# QorR - Streptomycetaceae

Organism: Streptomycetaceae
Source: RegPrecise 3
Regulator type: Transcription factor
Regulation mode: repressor
Genomes: Streptomyces coelicolor A3(2) (3 genes); Streptomyces avermitilis MA-4680 (3 genes); Streptomyces griseus subsp. griseus NBRC 13350 (3 genes); Streptomyces scabiei 87.22 (3 genes)
Most common sites: GCACTCACTCATGGTGAGCGC, GCACTATCCTCTGGTTAGCGC, GCACTAACTCAGCGAAAGTAC, GTACTTTCGCTGAGTTAGTGC, GCGCTAACTATGGGAAAGTAC, GTACTTTCCCATAGTTAGCGC

Regulated gene orthologs, most conserved first:
- qorR (Redox-sensing transcriptional regulator QorR, HxlR family): 4 of 4 genomes (SCO4014, SAV_4875, SGR_2931, SCAB_37581)
- qorD (NADPH:quinone oxidoreductase 2, possible protective/detoxification role): 4 of 4 genomes (SCO4593, SAV_4874, SGR_2932, SCAB_37591)
- qorB (Quinone oxidoreductase 2, NAD(P)H dependent (EC 1.6.5.2)): 4 of 4 genomes (SCO4592, SAV_4873, SGR_2933, SCAB_37601)

Biological process: Energy metabolism
Regulator family: HxlR
